# endothelin-converting enzyme 1
EC 3.4.24.71
Class: Hydrolases > Acting on peptide bonds (peptidases) > Metalloendopeptidases
Also called: endothelin-converting enzyme; ECE-1

Reaction:
Hydrolysis of the -Trp21!Val- bond in big endothelin to form endothelin 1

Comment:
A phosphoramidon-sensitive metalloendopeptidase in peptidase family M13 (neprilysin family). An integral membrane protein predominantly of endothelial cells, which generates the potent vasoconstrictor endothelin 1 from its inactive precursor

Orthologs:
endothelin-converting enzyme (ECE, K01415): human EEF1AKMT4-ECE2, ECE1, ECE2

History:
EC 3.4.24.71 created 1996

References:
Takahashi M et al. Purification and characterization of endothelin-converting enzyme from rat lung. J Biol Chem 268:21394-8 (1993) PMID:8407980
Shimada K et al. Cloning and functional expression of endothelin-converting enzyme from rat endothelial cells. J Biol Chem 269:18275-8 (1994) PMID:8034569
Xu D et al. ECE-1: a membrane-bound metalloprotease that catalyzes the proteolytic activation of big endothelin-1. Cell 78:473-85 (1994) PMID:8062389
